Curated chemical-gene interactions, Comparative Toxicogenomics Database
Organism: Rattus norvegicus

The compound results in decreased expression of mRNA:
- Nr3c1 (PMID 25812946)

Interactions in context:
- the compound inhibits the reaction [2-(3-mercaptopropyl)pentanedioic acid results in decreased activity of FOLH1B protein] (PMID 19887067)
- the compound inhibits the reaction [LY 379268 results in increased phosphorylation of MAPK1 protein] (PMID 17293559)
- the compound inhibits the reaction [LY 379268 results in increased phosphorylation of MAPK3 protein] (PMID 17293559)

Effects on cell and tissue processes:
- the compound results in increased evoked excitatory postsynaptic potential, in CA1 Region, Hippocampal, Pyramidal Cells (PMID 34536444)
- the compound inhibits the reaction [[beta-N-methylamino-L-alanine results in decreased melatonin biosynthetic process] which results in decreased secretion of Melatonin], in Pineal Gland (PMID 29528516)
- the compound inhibits the reaction [LY 379268 inhibits the reaction [[Oxygen deficiency co-treated with Glucose deficiency] results in increased positive regulation of apoptotic process]], in Astrocytes, Cells, Cultured (PMID 17293559)

Compound: LY 341495 (MeSH C114624)
